Lividomycin A
KEGG compound C17707

Properties:
  Formula: C29H55N5O18
  Exact mass: 761.3542
  Mol weight: 761.7697

Pathways:
  Neomycin, kanamycin and gentamicin biosynthesis (map00524)

Cross-references:
  CAS: 36441-41-5
  PubChem: 96024037
  ChEBI: 71961
  PDB-CCD: LIV[PDBj]
  NIKKAJI: J17.684B
